Pathway figure: Insulin signal transduction pathway
Paper: Mathematical Modeling of the Insulin Signal Transduction Pathway for Prediction of Insulin Sensitivity from Expression Data. Clark K Ho, et al. Mol Genet Metab. ;114(1):66-72. PMC4319670, F1
Possible Homo sapiens genes, matched automatically to the figure's text: IRS1, PTEN, PI3, SNAP23

Caption: Insulin signal transduction pathway. Unphosphorylated proteins and inactive molecules are shown in light gray, and phosphorylated proteins and active molecules are shown in dark gray.A. Insulin signal transduction pathway modeled by Sedaghat et al. (2002). Incompletely elucidated pathway steps are shown as dashed lines.B. Our expanded insulin signaling pathway that is simulated in this study. AS160, RabGDP, and Munc18c-Syn4-SNAP23 complex are the new components introduced to this model.
